Pathway figure: Development of a plasmid stabilization system in Vibrio natriegens for the high production of 1,3-propanediol and 3-hydroxypropionate
Paper: Development of a plasmid stabilization system in Vibrio natriegens for the high production of 1,3-propanediol and 3-hydroxypropionate. Ye Zhang, et al. Bioresour Bioprocess. 2021 Dec;8(1):125. PMC10992974, F5

Caption: Application of the plasmid maintenance system for developing V. natriegens to produce 3-HP. The deleted genes are shown with cross marks. A heterologous 3-HP synthesis pathway is introduced by overexpressing genes encoding glycerol dehydratase (dhaBCE) and its activator (gdrAB) and a NAD-dependent aldehyde dehydrogenase (aldH). A plasmid stabilization system is developed by deleting the chromosomal glpD gene encoding glycerol-3-phosphate dehydrogenase and expressing the corresponding gene in the expression vector
